Reaction: Hydroxylamine + Acrylamide <-> NH3 + Acryloylhydroxamic acid (SABIO-RK)
MetaNetX Reaction: MNXR129472

Rhodococcus sp.: amidase (EC 3.5.1.4). Source: Acyl transfer activity of an amidase from Rhodococcus sp. strain R312: formation of a wide range of hydroxamic acids (PMID 9687439).
  Hydroxylamine + Acrylamide => Acryloylhydroxamic acid + NH3; rate law Ping Pong Bi Bi; recombinant; pH 7, 22 °C; kcat 16 s^-1, concentration(Hydroxylamine) 0.5 M, concentration(unknown compound) 0.00165 mg/ml, Km(Hydroxylamine) 0.005 M, Km(Acrylamide) 0.003 M, concentration(Acrylamide) 0.1 M